Organism: Arabidopsis thaliana (Mouse-ear cress)

Member: Polyamine oxidase 1, gene PAO1 (At5g13700), UniProt Q9FNA2, EC 1.5.3.16, 1.5.3.17
  spermine + O2 + H2O = 3-aminopropanal + spermidine + H2O2 [RHEA:25804] PMID:16778015
  spermine + O2 + H2O = 3-aminopropanal + spermidine + H2O2 [RHEA:25804] PMID:16778015
  N(1)-acetylspermine + O2 + H2O = 3-acetamidopropanal + spermidine + H2O2 [RHEA:25800] PMID:16778015
  norspermine + O2 + H2O = norspermidine + 3-aminopropanal + H2O2 [RHEA:25816] PMID:16778015
  thermospermine + O2 + H2O = 3-aminopropanal + spermidine + H2O2 [RHEA:57836] PMID:16778015
  Cofactors: FAD
  Regulation: Inhibited by guazatine, N-prenylagmatine and 1,12-diaminododecane.
  Location: Cytoplasm
  Function: Flavoenzyme involved in polyamine back-conversion (PubMed:16778015, PubMed:20532512, PubMed:21081665, PubMed:26973665). Catalyzes the oxidation of the secondary amino group of polyamines, such as spermine and its acetyl derivatives (PubMed:16778015, PubMed:20532512, PubMed:21081665). Substrate preference is thermospermine > norspermine > spermine > N(1)-acetylspermine (PubMed:16778015, PubMed:21081665). No activity detected when putrescine, spermidine or N(1)-acetylspermidine are used as substrates (PubMed:16778015). Plays an important role in the regulation of polyamine intracellular concentration (Probable) (PubMed:26973665). Involved in the production of hydrogen peroxide in response to salt and cold stresses (PubMed:26973665).
  Evidence for the pathway: curator inference
Member: Polyamine oxidase 2, gene PAO2 (At2g43020), UniProt Q9SKX5, EC 1.5.3.-
  spermine + O2 + H2O = 3-aminopropanal + spermidine + H2O2 [RHEA:25804] PMID:21081665
  N(1)-acetylspermine + O2 + H2O = 3-acetamidopropanal + spermidine + H2O2 [RHEA:25800] PMID:21081665
  spermidine + O2 + H2O = 3-aminopropanal + putrescine + H2O2 [RHEA:25808] PMID:21081665
  Cofactors: FAD
  Location: Peroxisome
  Function: Flavoenzyme involved in polyamine back-conversion (PubMed:20532512, PubMed:21081665). Catalyzes the oxidation of the secondary amino group of polyamines, such as spermine, spermidine and their acetyl derivatives (PubMed:20532512, PubMed:21081665). Substrate preference is N(1)-acetylspermine > spermine > spermidine (PubMed:21081665). Plays an important role in the regulation of polyamine intracellular concentration (Probable). Involved in abscisic acid-mediated developmental processes (PubMed:26310141). May contribute to nitric oxide-mediated effects on root growth (PubMed:26310141).
  Evidence for the pathway: curator inference
Member: Polyamine oxidase 3, gene PAO3 (At3g59050), UniProt Q9LYT1, EC 1.5.3.17
  spermine + O2 + H2O = 3-aminopropanal + spermidine + H2O2 [RHEA:25804] PMID:18583528
  spermidine + O2 + H2O = 3-aminopropanal + putrescine + H2O2 [RHEA:25808] PMID:18583528
  N(1)-acetylspermine + O2 + H2O = 3-acetamidopropanal + spermidine + H2O2 [RHEA:25800] PMID:18583528
  N(1)-acetylspermidine + O2 + H2O = 3-acetamidopropanal + putrescine + H2O2 [RHEA:25812] PMID:18583528
  thermospermine + O2 + H2O = 3-aminopropanal + spermidine + H2O2 [RHEA:57836] PMID:18583528
  Cofactors: FAD
  Regulation: Inhibited by guazatine, aminoguanidine and putrescine.
  Location: Peroxisome
  Function: Flavoenzyme involved in polyamine back-conversion (PubMed:18583528, PubMed:20532512, PubMed:21081665). Catalyzes the oxidation of the secondary amino group of polyamines, such as spermine, spermidine and their acetyl derivatives (PubMed:18583528, PubMed:20532512, PubMed:21081665). Substrate preference is spermidine > spermine > N(1)-acetylspermidine > N(1)-acetylspermine (PubMed:18583528). Plays an important role in the regulation of polyamine intracellular concentration (Probable). Involved in the production of hydrogen peroxide during pollen tube growth (PubMed:20626657). Hydrogen peroxide triggers the opening of the hyperpolarization-activated calcium permeable channels in pollen, and thus regulates pollen tube growth (PubMed:20626657).
  Evidence for the pathway: curator inference
Member: Probable polyamine oxidase 4, gene PAO4 (At1g65840), UniProt Q8H191, EC 1.5.3.16
  spermine + O2 + H2O = 3-aminopropanal + spermidine + H2O2 [RHEA:25804] PMID:18703589
  spermidine + O2 + H2O = 3-aminopropanal + putrescine + H2O2 [RHEA:25808] PMID:18703589
  Cofactors: FAD
  Location: Peroxisome
  Evidence for the pathway: curator inference
Member: Probable polyamine oxidase 5, gene PAO5 (At4g29720), UniProt Q9SU79, EC 1.5.3.-
  spermine + O2 + H2O = 3-aminopropanal + spermidine + H2O2 [RHEA:25804] PMID:24550437
  N(1)-acetylspermine + O2 + H2O = 3-acetamidopropanal + spermidine + H2O2 [RHEA:25800] PMID:24550437
  norspermine + O2 + H2O = norspermidine + 3-aminopropanal + H2O2 [RHEA:25816] PMID:24550437
  thermospermine + O2 + H2O = 3-aminopropanal + spermidine + H2O2 [RHEA:57836] PMID:24550437
  Cofactors: FAD
  Location: Cytoplasm
  Evidence for the pathway: curator inference

Pathway: spermine degradation (amine and polyamine degradation) in Arabidopsis thaliana (Mouse-ear cress).
